3,3',4',5,7-pentamethylquercetin
Mus musculus, Comparative Toxicogenomics Database, MeSH C548139

3,3',4',5,7-pentamethylquercetin results in increased expression of mRNA:
- Acadm, Acox1, Cpt1b, Ppara, Ppargc1a (PMID 22415589)

3,3',4',5,7-pentamethylquercetin results in increased phosphorylation of protein:
- Acaca (PMID 22415589)

Interactions in context:
- 3,3',4',5,7-pentamethylquercetin inhibits the reaction [Sodium Glutamate results in increased expression of INS1 protein] (PMID 22415589)

Effects on cell and tissue processes:
- 3,3',4',5,7-pentamethylquercetin inhibits the reaction [Sodium Glutamate results in increased cholesterol biosynthetic process], in Serum (PMID 22415589)
- 3,3',4',5,7-pentamethylquercetin inhibits the reaction [Sodium Glutamate results in increased fat pad development], in Adipose Tissue (PMID 22415589)
- 3,3',4',5,7-pentamethylquercetin results in increased glucose catabolic process, in Muscle Fibers, Skeletal, Cell Line (PMID 22415589)
- 3,3',4',5,7-pentamethylquercetin inhibits the reaction [Sodium Glutamate results in increased triglyceride biosynthetic process], in Serum (PMID 22415589)
